Enzyme: ABC-type nitrate transporter
EC 7.3.2.4
Class: Translocases > Catalysing the translocation of inorganic anions and their chelates > Linked to the hydrolysis of a nucleoside triphosphate
Systematic name: ATP phosphohydrolase (ABC-type, nitrate-importing)
Also called: nitrate-transporting ATPase (ambiguous)

## Reaction
ATP + H2O + nitrate-[nitrate-binding protein][side 1] = ADP + phosphate + nitrate[side 2] + [nitrate-binding protein][side 1]

## Substrates
ATP; H2O; nitrate-[nitrate-binding protein][side 1]

## Products
ADP; phosphate; nitrate[side 2]; [nitrate-binding protein][side 1]

## Comment
An ATP-binding cassette (ABC) type transporter, characterized by the presence of two similar ATP-binding domains/proteins and two integral membrane domains/proteins. The enzyme, found in bacteria, interacts with an extracytoplasmic substrate binding protein and mediates the import of nitrate, nitrite, and cyanate.

## Orthologs
nitrate/nitrite transport system ATP-binding protein (nrtC, nasD, K15578)

## History
EC 7.3.2.4 created 2000 as EC 3.6.3.26, transferred 2018 to EC 7.3.2.4

## References
Omata T. Structure, function and regulation of the nitrate transport system of the cyanobacterium Synechococcus sp. PCC7942. Plant Cell Physiol 36:207-13 (1995) PMID:7767600
Kuan G et al. Phylogenetic analyses of the ATP-binding constituents of bacterial extracytoplasmic receptor-dependent ABC-type nutrient uptake permeases. Res Microbiol 146:271-8 (1995) PMID:7569321
Saier MH Jr. Molecular phylogeny as a basis for the classification of transport proteins from bacteria, archaea and eukarya. Adv Microb Physiol 40:81-136 (1998) PMID:9889977
Griffiths JK and Sansom CE. In: The Transporter Factsbook. San Diego: Academic Press; 1998.
